Organism: Homo sapiens
Source: PhosphoSitePlus regulatory sites

Modified sites with a known effect (1):
- S96 phosphorylation: ASVSGPNsPSETRRE | function: intracellular localization | process: cell motility, inhibited | note: neural crest migration | PMID 18949047

Protein: MID1 (midline 1)
Protein type: Cytoskeletal; EC 6.3.2.-; EC 6.3.2.19; Ligase; UBIQUITIN LIGASE; Ubiquitin conjugating system; Ubiquitin ligase
UniProt: O15344
